A drug

Properties:
- Formula: (C5H3N2O4)2. Ca
- Exact mass: 349.9812
- Mol weight: 350.25

Efficacy:
- Hepatoprotectant, Uricosuric

Name of this drug: Orotic acid calcium salt
KEGG drug D08304
Also called: Calciumorotat (TN)

Comment:
- See Orotic acid

Cross-references:
- CAS: 22454-86-0
- PubChem: 96024991
- LigandBox: D08304
